8-demethyl-8-formylriboflavin 5'-phosphate (cpd34496) in ModelSEED biochemistry

formula C17H17N4O10P, charge -2, mass 467.308; SMILES Cc1cc2nc3c(=O)[nH]c(=O)[n-]c3[n+](C[C@H](O)[C@H](O)[C@H](O)COP(=O)([O-])[O-])c2cc1C=O; InChIKey TZAPMZFMEMVUSE-SCRDCRAPSA-L

Synonyms: 1-deoxy-1-(8-formyl-7-methyl-2,4-dioxo-2H-benzo[g]pteridin-3-id-10(4H)-yl)-5-O-phosphonato-D-ribitol; 8-oxoriboflavin 5'-phosphate

MetaCyc CPD-19838; ChEBI 139570

Formed in:
- O2 + FMN => H2O + 8-demethyl-8-formylriboflavin 5'-phosphate (rxn42408)
Consumed in:
- H2O + Acceptor + 8-demethyl-8-formylriboflavin 5'-phosphate <=> H+ + Donor-H2 + 8-carboxy-8-demethylriboflavin 5'-phosphate (rxn48312)
- H2O + Sulfur-Acceptors + 8-demethyl-8-formylriboflavin 5'-phosphate <=> 3 H+ + Donor-H2 + 8-carboxy-8-demethylriboflavin 5'-phosphate (rxn54040)